MNXR122506: RXN-8829.c

Reaction: 4-hydroxylaminotoluene = 2-amino-5-methylphenol
Mass and charge balanced.
Compounds:
- 4-hydroxylaminotoluene (MNXM10201; metacycM:CPD-9146), C7H9NO, charge 0, SMILES CC1=CC=C(NO)C=C1
- 2-amino-5-methylphenol (MNXM10361; metacycM:CPD-9147), C7H9NO, charge 0, SMILES CC1=CC=C(N)C(O)=C1
EC numbers: 5.4.4.1 ((hydroxyamino)benzene mutase)

The same reaction in each source database:
- MetaCyc RXN-8829: 4-hydroxylaminotoluene => 2-amino-5-methylphenol
- ModelSEED rxn25176 (RXN-8829.c): 4-hydroxylaminotoluene = 2-amino-5-methylphenol
